B3galt5, UDP-Gal:betaGlcNAc beta 1,3-galactosyltransferase, polypeptide 5 (Mus musculus)
============================================================

Lipid-related gene in the LIPID MAPS Proteome Database (LMP000253). Gene ID 93961. UniProt Q9JI67.

Synonyms: 1190002B21Rik; AU045265; b3Galt-V
Map Location: 16 C4 16
EC Number: 2.4.1.-
Function: Catalyzes the transfer of Gal to GlcNAc-based acceptors with a preference for the core3 O-linked glycan GlcNAc(beta1,3)GalNAc structure. Can use glycolipid LC3Cer as an efficient acceptor. Also catalyzes the transfer of Gal to the terminal GalNAc unit of the globoside GB4, thereby synthesizing the glycolipid GB5, also known as the stage-specific embryonic antigen-3 (SSEA-3).
Pathway: Protein modification; protein glycosylation.
Similarity: Belongs to the glycosyltransferase 31 family. {ECO:0000305}.
Subcellular Location: Golgi apparatus membrane {ECO:0000305}; Single-pass type II membrane protein {ECO:0000305}.
Tissue Specificity: Expressed in brain and kidney.
KEGG pathways: Glycosphingolipid biosynthesis - globo series; Glycosphingolipid biosynthesis - lacto and neolacto series; Metabolic pathways
GO function: galactosyltransferase activity (IEA)
GO process: protein glycosylation (IEA)
GO component: endoplasmic reticulum (IEA); Golgi apparatus (IEA); integral component of membrane (IEA)
Domains: Glycosyl transferase, family 31; Nucleotide-diphospho-sugar transferases